MNXR117827: very-long-chain (3R)-3-hydroxyacyl-CoA dehydratase

Reaction: (2E,8Z,11Z,14Z)-eicosatetraenoyl-CoA + H2O = (3R)-hydroxy-(8Z,11Z,14Z)-eicosatrienoyl-CoA
Mass and charge balanced.
Compounds:
- (2E,8Z,11Z,14Z)-eicosatetraenoyl-CoA (MNXM165187; chebi:76412), C41H62N7O17P3S, charge -4, SMILES CCCCC/C=C\C/C=C\C/C=C\CCCC/C=C/C(=O)SCCNC(=O)CCNC(=O)[C@H](O)C(C)(C)COP(=O)([O-])OP(=O)([O-])OC[C@H]1O[C@@H](N2C=NC3=C2N=CN=C3N)[C@H](O)[C@@H]1OP(=O)([O-])[O-]
- H2O (WATER; mnx:WATER), H2O, charge 0, SMILES [H]O[H]
- (3R)-hydroxy-(8Z,11Z,14Z)-eicosatrienoyl-CoA (MNXM97392; chebi:76411), C41H64N7O18P3S, charge -4, SMILES CCCCC/C=C\C/C=C\C/C=C\CCCC[C@@H](O)CC(=O)SCCNC(=O)CCNC(=O)[C@H](O)C(C)(C)COP(=O)([O-])OP(=O)([O-])OC[C@H]1O[C@@H](N2C=NC3=C2N=CN=C3N)[C@H](O)[C@@H]1OP(=O)([O-])[O-]
EC numbers: 4.2.1.134 (very-long-chain (3R)-3-hydroxyacyl-CoA dehydratase)

The same reaction in each source database:
- MetaCyc RXN-12969: (3R)-hydroxydihomo gamma-linolenoyl-CoA => (2E,8Z,11Z,14Z)-icosatetraenoyl-CoA + H2O
- Rhea 39315: (3R)-hydroxy-(8Z,11Z,14Z)-eicosatrienoyl-CoA = (2E,8Z,11Z,14Z)-eicosatetraenoyl-CoA + H2O
- ModelSEED rxn44384: 3-hydroxy-dihomo gamma-linolenoyl-CoA = H2O + dihomo gamma-linolenoyl-2-enoyl-CoA
